CNOT11: pathway-derived functional interactions
Reactome functional interaction network. Organism: Homo sapiens.

- CNOT11 acts on [catalysis, same complex, shared input] EIF4A1, EIF4A2, EIF4A3, EIF4B, EIF4E, EIF4G1, PABPC1, PAIP1.
- CNOT11 is functionally linked, without direction, to [same complex, shared input] BTG2, BTG4, PABPN1L, ZFP36L2.
- CNOT11 is functionally linked, without direction, to [same complex] CNOT1, CNOT10, CNOT2, CNOT3, CNOT4, CNOT6, CNOT6L, CNOT7, CNOT8, CNOT9, TNKS1BP1.